Possible Homo sapiens genes, matched automatically to the figure's text: PTEN, BAX, BAD, GRP

Caption: Schematic to represent the proposed molecular events in DHL‐induced apoptosis in laryngeal carcinoma cells
Paper: Dehydrocostus lactone inhibits cell proliferation and induces apoptosis by PI3K/Akt/Bad and ERS signalling pathway in human laryngeal carcinoma. Ren Zhang, et al. J Cell Mol Med. 2020 Jun;24(11):6028-6042. PMC7294112, Figure 7
Pathway figure: Schematic to represent the proposed molecular events in DHL‐induced apoptosis in laryngeal carcinoma cells
